Pathway figure: Estrogen pathway directly drives HIF-1A expression
Paper: Hypoxia and Hormone-Mediated Pathways Converge at the Histone Demethylase KDM4B in Cancer. Jun Yang, et al. Int J Mol Sci. 2018 Jan;19(1):240. PMC5796188, Figure 1
Possible Homo sapiens genes, matched automatically to the figure's text: HIF1A, FOXA1, ESR1

Caption: Estrogen pathway directly drives HIF-1α expression. (A) HIF-1α gene bears a canonical estrogen receptor binding element (ERE), with a FOXA1 binding site downstream of ERE; (B) When ERα is bound by its ligand it drives the expression of HIF-1α. However, ERα antagonists block the expression of HIF-1α; (C) The pathways mediated by hypoxia, estrogen, metabolites, and cancer genes converge on HIF-1α, which drives a plethora of genes that are involved in multiple biological processes, cancer progression, and therapeutic resistance.
